EMC2 (tetratricopeptide repeat domain 35)
Signalling relations curated in SPIKE. Organism: Homo sapiens.

- Interacts with: EMC8 (Y2H) [PMID 16189514, 17145710]; TNFRSF1B (Y2H) [PMID 14743216, 17145710]